4-hydroxythreonine-4-phosphate dehydrogenase (pdxA, b0052, UniProt P19624); also called 4-(phosphohydroxy)-L-threonine dehydrogenase

Organism: Escherichia coli K-12 MG1655
EC: 1.1.1.262
Location: Cytoplasm
General function: Involved in 4-hydroxythreonine-4-phosphate dehydrogenase activity
Specific function: Catalyzes the NAD(P)-dependent oxidation of 4- (phosphohydroxy)-L-threonine (HTP) into 2-amino-3-oxo-4- (phosphohydroxy)butyric acid which spontaneously decarboxylates to form 3-amino-2-oxopropyl phosphate (AHAP)

Pathways
Operon: 16S ribosomal RNA modification & chaperone (PW001877); Vitamin B6 1430936196 (PW000891)

Metabolites
1-Amino-propan-2-one-3-phosphate; 1-Deoxy-D-xylulose 5-phosphate; 2-Amino-3-oxo-4-phosphonooxybutyrate; 3-Amino-2-oxopropyl phosphate; Carbon dioxide; Hydrogen ion; NAD; NADH; O-Phospho-4-hydroxy-L-threonine; Phosphate; Pyridoxine 5'-phosphate; Water

Gene Ontology
Function: 4-hydroxythreonine-4-phosphate dehydrogenase activity; binding; catalytic activity; NAD or NADH binding; nucleotide binding; oxidoreductase activity; oxidoreductase activity, acting on CH-OH group of donors; oxidoreductase activity, acting on the CH-OH group of donors, NAD or NADP as acceptor
Process: metabolic process; oxidation reduction; pyridoxine biosynthetic process; pyridoxine metabolic process; small molecule metabolic process; vitamin B6 metabolic process; vitamin metabolic process; water-soluble vitamin metabolic process

References
PMID 15026039, PMID 9278503, PMID 16738553, PMID 2670894, PMID 12896974, PMID 1630901